Pyrrole-2-carbonyl-[pcp] + FADH2 + Bromide + Oxygen <=> 5-Bromo-1H-pyrrole-2-carbonyl-[peptidyl-carrier protein] + FAD + 2 H2O
KEGG reaction R12027

Equation
Pyrrole-2-carbonyl-[pcp] + FADH2 + Bromide + Oxygen <=> 5-Bromo-1H-pyrrole-2-carbonyl-[peptidyl-carrier protein] + FAD + 2 H2O

Compounds
H2O (C00001, H2O)
Oxygen (C00007, O2)
FAD (C00016, C27H33N9O15P2)
Bromide (C01324, Br)
FADH2 (C01352, C27H35N9O15P2)
Pyrrole-2-carbonyl-[pcp] (C12483, C5H4NOSR)
5-Bromo-1H-pyrrole-2-carbonyl-[peptidyl-carrier protein] (C21862, C5H3BrNOSR)

Enzymes
1H-pyrrole-2-carbonyl-[peptidyl-carrier protein] brominase (EC 1.14.19.57)

Comment
the first step of three-step reaction (see R12030, R12027+R12028+R12029)

Cross-references
RHEA: 56475
